# solute carrier family 38 (sodium-coupled neutral amino acid transporter), member 4
KEGG ortholog K14991
Symbol: SLC38A4, SNAT4

Functional classification:
- KEGG Orthology (KO) > Brite Hierarchies > Protein families: signaling and cellular processes > Transporters
- Transporters > Solute carrier family (SLC) > SLC38: System A and System N sodium-coupled neutral amino acid transporter

Genes in model organisms:
- Homo sapiens (human): SLC38A4
- Mus musculus (house mouse): Slc38a4
- Rattus norvegicus (rat): Slc38a4
- Danio rerio (zebrafish): slc38a4

Cross-references:
- GO: 0015171
- TC: 2.A.18.6.7

References:
- Mackenzie B and Erickson JD. Sodium-coupled neutral amino acid (System N/A) transporters of the SLC38 gene family. Pflugers Arch 447:784-95 (2004) PMID:12845534
